Possible Homo sapiens genes, matched automatically to the figure's text: PRND, DAP, PRD, ADO

Caption: KEGG pathways involved in the lipid methabolism of zebrafish enriched after MPs exposure. (a) Terpenoid backbone biosynthesis (L-MPs FDR = 2.40E-07; H-MPs FDR = 0.191679). (b) Steroid biosynthesis (L-MPs FDR = 1.11E-08; H-MPs FDR = 0.228282). Green boxes represent genes involved in the organism-specific pathway for Danio rerio. Yellow squares next to the pathway steps indicate genes that are down-regulated transcribed after L-MPs exposure (100 µg/L). Red squares next to the pathway steps indicate genes that are down-regulated transcribed after H-MPs exposure (1000 µg/L). Pathway images obtained from KEGG,.
Paper: Microplastics induce transcriptional changes, immune response and behavioral alterations in adult zebrafish. Giacomo Limonta, et al. Sci Rep. 2019;9:15775. PMC6823372, F3
Pathway figure: KEGG pathways involved in the lipid methabolism of zebrafish enriched after MPs exposure
